Microencapsulated Bifidobacterium bifidum and Lactobacillus gasseri in Combination with Quercetin Inhibit Colorectal Cancer Development in ApcMin/+ Mice
Microencapsulated Bifidobacterium bifidum and Lactobacillus gasseri in Combination with Quercetin Inhibit Colorectal Cancer Development in ApcMin/+ Mice. Iván Benito, et al. Int J Mol Sci. 2021 May;22(9):4906. PMC8124226, F7

Effect of supplemented diets on the Wnt signaling pathway in APCMin/+ mice. Genes whose expression augmented as a result of dietary supplementation are represented with black-filled ovals, while those whose expression decreased are represented in grey. (A) APCMin/+ mice fed with a (Bf+Lg) supplemented diet (E1 group). (B) APCMin/+ mice fed with a (Bf+Lg+Q) supplemented diet (E2 group). Solid arrow indicates confirmed interaction between proteins; dashed arrow indicates suggested interaction.

Text mining of the figure suggests these Homo sapiens genes: CTNNB1, LEF1, FRAT1, PPP2CA, ANC, APC, GSK3B, FBXW4
